A mathematical model

Component parameters
  values: j_1 = 0.9 flux, j_2 = 0.5 flux, j_3 = 0.6 flux, v_d1 = 6 flux, v_d2 = 1.052 flux, v_d3 = 3 flux, k_d1 = 0.8 first order rate constant, k_d2 = 0.9 first order rate constant, k_d3 = 0.8 first order rate constant, k_c1 = 0.2 first order rate constant, k_c2 = 0.22 first order rate constant, k_c3 = 0.6 first order rate constant, k_m1 = 5 nanomolar, k_m2 = 5 nanomolar, k_m3 = 5 nanomolar, v_12 = 15 flux, v_11 = 15 flux, v_10 = 15 flux, k_120 = 10 nanomolar, k_110 = 10 nanomolar, k_100 = 10 nanomolar, k_d4 = 0.16 first order rate constant, k_d5 = 0.16 first order rate constant, k_d6 = 0.16 first order rate constant, n = 2
Component C_1
  values: C_1 = 0 nanomolar
  d(C_1)/dtime = v_12 * T_1^n / (k_120^n + T_1^n + C_2^n) - k_d4 * C_1
Component C_2
  values: C_2 = 0 nanomolar
  d(C_2)/dtime = v_11 * T_2^n / (k_110^n + T_2^n + C_3^n) - k_d5 * C_2
Component C_3
  values: C_3 = 0 nanomolar
  d(C_3)/dtime = v_10 * T_3^n / (k_100^n + T_3^n + C_1^n) - k_d6 * C_3
Component T_1
  values: T_1 = 6 nanomolar
  d(T_1)/dtime = j_1 + v_d1 * T_3^n / (k_m1^n + T_3^n) + k_c1 * C_1 - k_d1 * T_1
Component T_2
  values: T_2 = 5 nanomolar
  d(T_2)/dtime = j_2 + v_d2 * T_1^n / (k_m2^n + T_1^n) + k_c2 * C_2 - k_d2 * T_2
Component T_3
  values: T_3 = 1 nanomolar
  d(T_3)/dtime = j_3 + v_d3 * T_2^n / (k_m3^n + T_2^n) + k_c3 * C_3 - k_d3 * T_3

This is A minimal mathematical model combining several regulatory cycles from the budding yeast cell cycle (CellML model, repository ModelEngineering/ExplorerSB).

Publication: PMID 18203579

This CellML version of the model has been checked in COR and PCEnv and the model runs to replicate the original published results as depicted in figure 12 of the paper. The units have been checked and are consistent.
ABSTRACT: A novel topology of regulatory networks abstracted from the budding yeast cell cycle is studied by constructing a simple nonlinear model. A ternary positive feedback loop with only positive regulations is constructed with elements that activates the subsequent element in a clockwise fashion. A ternary negative feedback loop with only negative regulations is constructed with the elements that inhibit the subsequent element in an anticlockwise fashion. Positive feedback loop exhibits bistability, whereas the negative feedback loop exhibits limit cycle oscillations. The novelty of the topology is that the corresponding elements in these two homogeneous feedback loops are linked by the binary positive feedback loops with only positive regulations. This results in the emergence of mixed feedback loops in the network that displays complex behaviour like the coexistence of multiple steady states, relaxation oscillations and chaos. Importantly, the arrangement of the feedback loops brings in the notion of checkpoint in the model. The model also exhibits domino-like behaviour, where the limit cycle oscillations take place in a stepwise fashion. As the aforementioned topology is abstracted from the budding yeast cell cycle, the events that govern the cell cycle are considered for the present study. In budding yeast, the sequential activation of the transcription factors, cyclins and their inhibitors form mixed feedback loops. The transcription factors that involve in the positive regulation in a clockwise orientation generates ternary positive feedback loop, while the cyclins and their inhibitors that involve in the negative regulation in an anticlockwise orientation generates ternary negative feedback loop. The mutual regulation between the corresponding elements in the transcription factors and the cyclins and their inhibitors generates binary positive feedback loops. The bifurcation diagram constructed for the whole system can be related to the different events of the cell cycle in terms of dynamical system theory. The checkpoint mechanism that plays an important role in different phases of the cell cycle are accounted for by silencing appropriate feedback loops in the model.
The original paper reference is cited below:
A minimal mathematical model combining several regulatory cycles from the budding yeast cell cycle, K. Sriram, G. Bernot and F. Kepes, 2007, IET systems biology, 1, 326-341.PubMed ID: 18203579